Down-regulation of the inflammatory response
Yersinia type III secretion. Guy R. Cornelis. J Cell Biol. 2002 Aug 5;158(3):401-408. PMC2173816, Figure 3

Down-regulation of the inflammatory response. YopP binds and blocks the IkB kinase β (IKKβ), which inhibits the phosphorylation and degradation of IkB, the inhibitor of NF-kB. This in turn prevents the migration of the transcription factor NF-κB to the nucleus. The absence of NF-κB in the nucleus prevents transcription of antiapoptotic genes and several proinflammatory genes including the TNF-α gene. YopP also blocks the MKKs, inhibiting the activation of MAPK, which abrogates activation of CREB, another transcription factor involved in the immune response. YopP induces apoptosis in macrophages, either directly by acting upstream of Bid or indirectly by blocking the synthesis of NF-κB–dependent antiapoptotic factors. Yop H inhibits the production of monocyte chemoattractant protein 1 (MCP-1) by dephosphorylating key players in the phosphatidylinositol 3-kinase/Akt pathway.

Possible Homo sapiens genes, matched automatically to the figure's text: MKKS, BID, PDK1, CASP9, CASP3
